Reaction: PMF [side 1] + choloyl-CoA [side 1] = PMF [side 2] + choloyl-CoA [side 2]
Mass and charge balanced. Transport between compartments.
Compounds:
- PMF (MNXM01; mnx:PMF), H, charge 1, SMILES [H+]
- choloyl-CoA (MNXM1104082; chebi:57373), C45H70N7O20P3S, charge -4, SMILES C[C@H](CCC(=O)SCCNC(=O)CCNC(=O)[C@H](O)C(C)(C)COP(=O)([O-])OP(=O)([O-])OC[C@H]1O[C@@H](N2C=NC3=C2N=CN=C3N)[C@H](O)[C@@H]1OP(=O)([O-])[O-])[C@H]1CC[C@H]2[C@@H]3[C@H](O)C[C@@H]4C[C@H](O)CC[C@]4(C)[C@H]3C[C@H](O)[C@]12C

The same reaction in each source database:
- BiGG: H+ [mitochondrion] + Choloyl-CoA(4-) [mitochondrion] = H+ [cytosol] + Choloyl-CoA(4-) [cytosol]
- VMH: h [cytosol] + choloyl-CoA(4-) [cytosol] => h [mitochondrion] + choloyl-CoA(4-) [mitochondrion]

Names: HMR 7758

Source identifiers: BiGG HMR_7758, VMH HMR_7758
MetaNetX MNXR158853
